KDM1A: innate immunity interactions
Curated in InnateDB. Organism: Homo sapiens.

- Complex of 10 interactors (physical association). anti tag coimmunoprecipitation, epithelial cell, embryonic kidney cell line, PMID 21903422
- EED interacts with KDM1A (physical association). anti bait coimmunoprecipitation, epithelial cell, prostate gland, PMID 24457600; affinity chromatography technology, PMID 24457600
- KDM1A interacts with MIR125B2 (physical association; MIR125B2 dna). chromatin immunoprecipitation assay, epithelial cell, prostate cancer cell line, PMID 25728837
- KDM1A interacts with MIR133B (physical association; MIR133B dna). chromatin immunoprecipitation assay, epithelial cell, prostate cancer cell line, PMID 25728837
- KDM1A interacts with TP53 (physical association). affinity chromatography technology, PMID 18573881; affinity chromatography technology, PMID 17805299; anti tag coimmunoprecipitation, epithelial cell, embryonic kidney cell line, PMID 26334721